MNXR174219: diphosphate:microsomal-membrane-protein O-phosphotransferase (erroneous)

Reaction: diphosphate + a phosphorylated microsomal-membrane-protein = triphosphate + Microsomal-membrane-proteins
Not balanced or not checked.
EC numbers: 2.7.99.1 (triphosphate--protein phosphotransferase)

The same reaction in each source database:
- ModelSEED rxn17730 (diphosphate:microsomal-membrane-protein O-phosphotransferase (erroneous); 2.7.99.1-RXN.c; DiPPT (erroneous); diphosphate-protein phosphotransferase (erroneous); diphosphate:[microsomal-membrane-protein] O-phosphotransferase (erroneous); pyrophosphate:protein phosphotransferase (erroneous); triphosphate-protein phosphotransferase; triphosphate:[microsomal-membrane-protein] phosphotransferase): Triphosphate + Microsomal-membrane-proteins = PPi + Phospho-Microsomal-membrane-proteins
